SEED subsystem: Folate Biosynthesis

This subsystem focuses on Bacterial and eukaryotic folate pathways not Archaea.

De novo pathway
Fungi and plants, as well as most bacteria, have the full THF biosynthesis pathway (variant 111). In E. coli and S. cerevisiae, genes have been identified for all but one step of the pathway, the conversion of 7,8-dihydroneopterin triphosphate to the corresponding monophosphate (folQ); removal of the last phosphate is believed to be mediated by a non-specific phosphatase (J. Biol. Chem. 1974 249:2405-10).

Missing and alternative genes
A folQ gene was recently identified in L. lactis (J. Biol. Ch: em. 2005 280:5274-80) as part of the folKEPQC gene cluster (Type 1 in the SS). This gene belongs to a large and functionally heterogeneous Nudix hydrolase superfamily hardly amenable to projection of annotations just by homology. Recently the FolQ of E. coli was identified by Bessman and col. (Structure. 2007 Aug;15(8):1014-22) annotated as type 2 here. There again the annotation cannot be propagated to far. Several Nudix hydrolase gene candidates can be identified in folate gene clusters, and these should be tested experimentally. Other putative phosphohydrolases unrelated to FolQ are found in some of the folate-related gene clusters, e.g., peg1083 in Clostridium perfringens. R

DHFR
DHFRs are known to be encoded by several gene families. In addition to the most common folA family, a pteridine reductase-like folM (“DHFR1” in our subsystem; J. Bacteriol. 2003 185:7015-8), and a flavin-dependent reductase (“altDHFR2”; Mol. Microbiol. 2004 54:1307-18) have been identified. DHFR1 enzymes belong to the large superfamily of short-chain dehydrogenases-reductases (SDR) involved in a variety of reactions. A FolM-specific sequence motif TGXXXRXG was used to discriminate DHFR1 subfamily from other SDRs (featuring a TGXXXGXG motif). Even after propagation of all known DHFR families, respective genes are still missing in several organisms (see variant 006,106,116). One gene candidate (altDHFR3) is embedded in the FolEKPB gene cluster in Streptomyces coelicolor. This prediction was made by A. Hanson and it is currently being tested in his laboratory.

GCYHI
GTP cyclohydrolase I is the first step of the folate pathway (annotated as type 1). It is found in mammals that have a biopterin (BH4) pathway, but it is still a missing gene in many species containing an otherwise complete set of folate biosynthetic genes. A second gene family (GCYHIB annoated as type 2) was identified by genome context analysis techniques in conjunction with a tRNA modification pathway (see comments to Queuosine-Archaeosine Biosynthesis subsystem) (El YAcoubi et al.,J Biol Chem. 2006 Dec 8;281(49):37586-93. Several organisms are still lacking either form of GCYHI (see variant 702,701).

DHNA
Homologs of folB gene (encoding DHNA) appear to be missing in many organisms. Recent work in Plasmodium has shown that the aldolase activity is carried by a 6-pyruvoyl tetrahydrobiopterin synthase (EC 4.2.3.12) like enzyme that acts directly on H2-neopterin triphosphate and not on H2-neopterin, we call this enzyme for the moment (Folate biosynthesis, PTPS-III). Genome analysis by the Hanson group predicts that PTPS-III type aldolase are found in many bacteria , the prediction is being tested experimentally. Some organisms still lack any DHNA gene candidates (variant 401,411,)

Some organisms have two folB in cases like Burkholderia xenovorans LB400 one of them might have specialized to methanopterin . In a few of the methanopterin organisms such as Aurantimonas, FolB is fused to "duf556 family protein" a potential methanopterin enzymes (see Methanopterin2 SS
Multiple missing genes

HPPK

In the Roseobacter/Silibacter clade FolB is fused to a domain similar to delta "1-pyrroline-5-carboxylate synthetase" or a general aminoacid kinase found in Archaea and in methanopterin producers. As one of these organisms lacked FolK I looked in more details at the FolK in this clase and alignments show that there an internal insertion of around 35 aa in all FolK of the genomes that have this fusion FolB protein. The natural hypothesis is that in those organism the gene annotated as FolK does another function and the fusion kinase is the real FolK.


-Chlamydiae lack GCYHI and the
DHFS/FPGS
The sequenced chlamydiae all lack homologs of folC (DHFS/FPGS) Inspection revealed that a member of gene family COG1478 is clustered in chlamydiae with folate biosynthesis genes.This COG1478 family contains the F420:γ-glutamyl ligase CofE of Archaea and Mycobacteria [Biochemistry 2003, 42:9771-9778]. CofE catalyzes the GTP-dependent successive addition of two γ-linked L-glutamates to the L-lactyl phosphodiester of 7,8-didemethyl-8-hydroxy-5-deazariboflavin (F420), a reaction analogous to that mediated by FolC. Chlamydiae almost certainly do not make F420 since they lack all the other known cof genes []. We accordingly predicted that the CofE homolog in chlamydiae has FolC activity. A cofE homolog (CT611) was shown to complement the methionine and glycine requirements of the E. coli folC mutant BMC Genomics. 2007 Jul 23;8:245. FolC2 was named "Alternative Folylglutamate Synthase" in the SS.

:
- A few organisms lack both DHNA and HPPK genes (variants 3)
2. Salvage pathways
The most studied salvage pathway is found in mammals and many other eukaryotes have just the DHFR and FPGS enzymes (see variant 1). Many relatively poorly studied bacteria also seem to rely on a salvage pathway. Many pathogenic and related bacteria have only the DHFS, FPGS and DHFR genes (variant 2), suggesting a salvage of 7,8-dihydropteroate. However, this compound is not expected to occur in their natural environment leaving us with an open problem for further studies.
In Borrelia (nonfunctional variant code “– 1”) no genes of the folate pathway can be detected, in agreement with the presence of the folate-independent thymidylate synthase (TS) of the thyX family. In most Mycoplasmas, DHFR and a folate-dependent TS gene are found, but FPGS appears to be a missing gene (variant 10). These species may salvage mono- or polyglutamylated folates from the host. A default variant code “0” is retained for those genomes where we were unable to rationalize gene patterns. Many of them are due to incomplete sequencing or sequencing mistakes, or even reflect the existence of pseudogenes

3. Folate in Archaea.
The situation in Archaea is even more complicated. Although many methanogens (e.g., M. jannaschii) produce tetrahydromethanopterin instead of folate (hence variant code “-1”), they contain homologs of some folate-related genes, likely reflecting a resemblance between some steps in the biosynthesis of these two cofactors. For example, a FolP-like gene family (FolP2, MJ0107) found mostly in Archaea, may be involved in methanopterin biosynthesis (M. Rasche, personal communication). On the other hand, the ThyA-like TS enzyme of M. jannaschii was shown to utilize folate rather than methanopterin derivatives as a cofactor (Nature Struct. Biol. 1999 6:750-4. This observation may indicate an existence of: (i) an alternative folate biosynthetic pathway, or (ii) an unidentified methanopterin-related methyl donor. In both cases one should anticipate an existence of an alternative reductase in those genomes that lack DHFR homologs. Several archaeal genomes (Thermoplasma and Ferroplasma, variant 13) containing almost all of the de novo pathway genes, lack recognizable homologs of DHFR and HPPK. Finally, one of the several archaeal species containing both ThyA-like TS and DHFR (variant 12), was shown to be dependent on folate or pABA for growth. More experimental studies are needed to clarify the biogenesis of methanopterin and folate-related cofactors in Archaea.

Variant codes - three numbers

First Number - Pterin branch:
1, complete;
0, folK,folP missing,
7, folE missing;
4 folB missing

Second number - PABA branch:
1, pabAc there,
0, pabAc missing

Third number - salvage:
1, complete ;
0 FolC,DHFR missing;
2 , FolC missing;
6 DHFR missing

-1 no pathways 000 but no need because lacks all folate dependent enzymes
0000 no pathway but need because presence of folate dependent enzymes


SIMPLIFIED VARIANT CODES FOR A 100x100 project:
1.___ Whole pathway 111
2.___ Salvage 001, 101, 011, 000
3.___ Missing enzymes in pathway all other numbers
-1 no folate need


Part of the Sub-systen analysis was published: de Crécy-Lagard V, El Yacoubi B, de la Garza RD, Noiriel A, Hanson AD.Comparative genomics of bacterial and plant folate synthesis and salvage: predictions and validations.BMC Genomics. 2007 Jul 23;8:245.




ScenarioInput CompoundsOutput CompoundsPaint on MapStatus in 240292.3



Folate biosynthesis (link to KEGG)Reactions not in Maps 
ReactionReactantsProductsIn ScenariosIn Organism